hsa-miR-6806-5p
Homo sapiens, miRTarBase

Content: experimentally tested microRNA to target interactions; genes are those of the organism named

Weak evidence from HITS-CLIP, PMID 19536157 (2):
PSAPL1 MRPL41

Weak evidence from HITS-CLIP, PMID 23313552 (2):
- SLC30A6 (solute carrier family 30 member 6)
- PRICKLE4 (prickle planar cell polarity protein 4)

Weak evidence from HITS-CLIP, PMID 23706177 (1):
- RMND1 (required for meiotic nuclear division 1 homolog)

Weak evidence from HITS-CLIP, PMID 23824327 (5):
FAM241A, HOOK3, NTPCR, TMEM79, YES1

Weak evidence from PAR-CLIP, PMID 20371350 (5):
- ABITRAM (actin binding transcription modulator)
- GBP2 (guanylate binding protein 2)
- PARK7 (Parkinsonism associated deglycase)
- ZBTB33 (zinc finger and BTB domain containing 33)
- ZNF35 (zinc finger protein 35)

Weak evidence from PAR-CLIP, PMID 21572407 (4):
GOLIM4, LCOR, UBXN2A, HIF1A

Weak evidence from PAR-CLIP, PMID 22012620 (2):
KIAA1549L TGFBR2

Weak evidence from PAR-CLIP, PMID 22100165 (1):
- ECHDC3 (enoyl-CoA hydratase domain containing 3)

Weak evidence from PAR-CLIP, PMID 22291592 (12):
- GRIN2A (glutamate ionotropic receptor NMDA type subunit 2A)
- PNMA8B (PNMA family member 8B)
- SNX17 (sorting nexin 17)
- EMP1 (epithelial membrane protein 1)
- ACTRT3 (actin related protein T3)
- UNC5C (unc-5 netrin receptor C)
- ATP2B4 (ATPase plasma membrane Ca2+ transporting 4)
- MRPL12 (mitochondrial ribosomal protein L12)
- ST3GAL5 (ST3 beta-galactoside alpha-2,3-sialyltransferase 5)
- LTBP2 (latent transforming growth factor beta binding protein 2)
- ZC3H6 (zinc finger CCCH-type containing 6)
- RBL1 (RB transcriptional corepressor like 1)

Weak evidence from PAR-CLIP, PMID 23446348 (3):
- CREBZF (CREB/ATF bZIP transcription factor)
- EFCAB11 (EF-hand calcium binding domain 11)
- PPM1A (protein phosphatase, Mg2+/Mn2+ dependent 1A)

Weak evidence from PAR-CLIP, PMID 23592263 (7):
- YWHAE (tyrosine 3-monooxygenase/tryptophan 5-monooxygenase activation protein epsilon)
- USP53 (ubiquitin specific peptidase 53)
- FZD6 (frizzled class receptor 6)
- ARIH2 (ariadne RBR E3 ubiquitin protein ligase 2)
- ZNF148 (zinc finger protein 148)
- ANKRD42 (ankyrin repeat domain 42)
- RPS19 (ribosomal protein S19)

Weak evidence from PAR-CLIP, PMID 24398324 (2):
- LAMTOR1 (late endosomal/lysosomal adaptor, MAPK and MTOR activator 1)
- XBP1P1 (X-box binding protein 1 pseudogene 1)

Weak evidence from PAR-CLIP, PMID 26701625 (7):
ATXN1L, CDCP1, ESS2, POLR2F, SMOX, SESN1, FNDC9

Weak evidence from PAR-CLIP, PMID 27292025 (1):
NCAM2
